Organism: Rhizobium meliloti (strain 1021) (Ensifer meliloti) (Sinorhizobium meliloti)

Member: Apolipoprotein N-acyltransferase, gene lnt (R00409), UniProt P58377, EC 2.3.1.269
  N-terminal S-1,2-diacyl-sn-glyceryl-L-cysteinyl-[lipoprotein] + a glycerophospholipid = N-acyl-S-1,2-diacyl-sn-glyceryl-L-cysteinyl-[lipoprotein] + a 2-acyl-sn-glycero-3-phospholipid + H(+) [RHEA:48228]
  Location: Cell inner membrane; Multi-pass membrane protein
  Function: Catalyzes the phospholipid dependent N-acylation of the N-terminal cysteine of apolipoprotein, the last step in lipoprotein maturation.
  Evidence for the pathway: by sequence model

Pathway: lipoprotein biosynthesis (N-acyl transfer) (protein modification) in Rhizobium meliloti (strain 1021) (Ensifer meliloti) (Sinorhizobium meliloti).
